IFI16: innate immunity interactions
Curated in InnateDB. Organism: Homo sapiens.

IFI16 physically associates with IFNA4 promoter (physical association; IFNA4 DNA). affinity chromatography technology, monocyte, peripheral blood, PMID 25002588